C1y-C8x:N1y-*:C1z+N1x-C8y+N4x; C1z-C8y:O1a-*:C1x+C1y+C8y-C1b+C8x+C8y; N1y-N1x:C1y-*:C1y+C5x-C1y+C5x
KEGG reaction class RC03376 (atom-type changes at the reaction centre, the different atoms and the matched atoms)

[Substrate-product pairs]
  Asperlicin C / Asperlicin E

[Reactions]
  Asperlicin C + NADPH + H+ + Oxygen <=> Asperlicin E + NADP+ + H2O (R11157)
  Asperlicin C + NADH + H+ + Oxygen <=> Asperlicin E + NAD+ + H2O (R11156)
